# cipargamin
Type: synthetic organic

Targets:
Plasmodium falciparum non-SERCA-type Ca2+ -transporting P-ATPase (pIC50 9.3; plasmodium falciparum tm90c2a; [3H]-hypoxanthine incorporation assay; PMID 20813948)
Plasmodium falciparum non-SERCA-type Ca2+ -transporting P-ATPase (plasmodium falciparum nf54; Oocyst count: significantly reduced count observed with the addition of cipargamin when compared to control feeds; PMID 22508309)
Plasmodium falciparum non-SERCA-type Ca2+ -transporting P-ATPase [ATP4] (pIC50 9.1; plasmodium falciparum 3d7; [3H]-hypoxanthine incorporation assay; PMID 20813948)
Plasmodium falciparum non-SERCA-type Ca2+ -transporting P-ATPase (pIC50 8.9; plasmodium falciparum 7g8; [3H]-hypoxanthine incorporation assay; PMID 20813948)
Plasmodium falciparum non-SERCA-type Ca2+ -transporting P-ATPase (pIC50 9.3; plasmodium falciparum nf54; [3H]-hypoxanthine incorporation assay; PMID 20813948)
Plasmodium falciparum non-SERCA-type Ca2+ -transporting P-ATPase (pIC50 8.9; plasmodium falciparum v1/s; [3H]-hypoxanthine incorporation assay; PMID 20813948)
Plasmodium falciparum non-SERCA-type Ca2+ -transporting P-ATPase (pIC50 9.2; plasmodium falciparum k1; [3H]-hypoxanthine incorporation assay; PMID 20813948)
Plasmodium falciparum non-SERCA-type Ca2+ -transporting P-ATPase (pIC50 9.0; plasmodium falciparum d6; [3H]-hypoxanthine incorporation assay; PMID 20813948)
Plasmodium falciparum non-SERCA-type Ca2+ -transporting P-ATPase (plasmodium falciparum nf54; Giemsa-stained blood film counts: dose-dependent, significant inhibition of stage II gametocyte development; PMID 22508309)
Plasmodium falciparum non-SERCA-type Ca2+ -transporting P-ATPase (pIC50 9.1; plasmodium falciparum tm91c235; [3H]-hypoxanthine incorporation assay; PMID 20813948)
Plasmodium falciparum non-SERCA-type Ca2+ -transporting P-ATPase (plasmodium falciparum nf54; Giemsa-stained blood film counts: dose-dependent, inhibition of stage V gametocyte development; PMID 22508309)
Plasmodium falciparum non-SERCA-type Ca2+ -transporting P-ATPase (pIC50 9.1; plasmodium falciparum w2; [3H]-hypoxanthine incorporation assay; PMID 20813948)